Automatic matches of the figure's words to Homo sapiens gene names (unchecked): RAC1, IGF1R, FSCN1, CDC42, VAV2, SF1, FLNA, IGF2, CTNNB1

Caption: Cytoskeletal dynamics in adrenocortical carcinoma (ACC) cell invasion and proliferation. This figure schematically represents the involvement of cytoskeleton-actin binding proteins in ACC behaviour. The nuclear receptor steroidogenic factor 1 (SF-1), overexpressed in ACC, transcriptionally induces the nucleotide exchange factor VAV2. Once in the cytoplasm, VAV2 activates Rac1 and Cdc42, which drive lamellipodia and filopodia formation, respectively, promoting cell motility and invasion. In addition, VAV2 is associated with increased cell proliferation. The actin-binding protein fascin-1 (FSCN1) expression is regulated by β-catenin and is required for SF-1/VAV2-driven cell invasion. In more detail, FSCN1 stabilizes the protrusive structures, increasing invasiveness, and is associated with an increase in cell proliferation. The hypermethylation of the RASSF1A promoter reduces its expression and ability to stabilise microtubules and control mitotic spindle dynamics, resulting in a rise in cell proliferation, motility, and invasiveness. The expression of the actin-binding protein filamin A (FLNA) is downregulated in the majority of ACC. When present, FLNA binds both IGF1R and IR with a downregulation of the ERK pathway, reducing IGF2-mediated cell proliferation
Paper: The Cytoskeleton in Adrenal Physiology and Tumours: Functional Roles and Emerging Molecular Targets. Rosa Catalano, et al. Int J Mol Sci. 2025 Nov;26(21). PMC12607403, F3
Pathway figure: Cytoskeletal dynamics in adrenocortical carcinoma (ACC) cell invasion and proliferation
